A lipid-related gene of Macaca mulatta (LIPID MAPS Proteome Database).

EC Number: 1.1.1.21
Summary: regulates NF-kappa B mediated mitogenic signaling; may play a role in the polyol pathway [RGD, Feb 2006]
KEGG pathways: Fructose and mannose metabolism; Galactose metabolism; Glycerolipid metabolism; Metabolic pathways; Pentose and glucuronate interconversions
Reactome pathways: Metabolism; Metabolism of lipids and lipoproteins; Metabolism of steroid hormones and vitamin D; Pregnenolone biosynthesis
GO function: alditol:NADP+ 1-oxidoreductase activity (IDA)
GO process: cellular response to hydrogen peroxide (IDA); cellular response to methylglyoxal (IDA); cellular response to peptide (IEP); inner medullary collecting duct development (IDA); maternal process involved in female pregnancy (IEP); monosaccharide metabolic process (IDA); naphthalene metabolic process (IDA); norepinephrine metabolic process (IDA); positive regulation of JAK-STAT cascade (IMP); positive regulation of smooth muscle cell proliferation (IMP); response to organic substance (IDA); response to thyroid hormone (IEP); response to water deprivation (IDA); sorbitol biosynthetic process (IMP); stress-activated protein kinase signaling cascade (IMP); tissue homeostasis (IMP)
GO component: Schmidt-Lanterman incisure (IDA); Schwann cell microvillus (IDA); cell projection cytoplasm (IDA); cytosol (IDA); extracellular space (IDA); mast cell granule (IDA); paranodal junction (IDA); perinuclear region of cytoplasm (IDA)
Domains: Aldo/keto reductase; Aldo/keto reductase subgroup; Aldo/keto reductase, conserved site; NADP-dependent oxidoreductase domain

This is Akr1b1, aldo-keto reductase family 1, member B1 (aldose reductase) (Macaca mulatta).